Text mining of the figure suggests these Homo sapiens genes: TRNT1, HDAC1, CLOCK

Caption: a Gene activity prior to vernalisation (winter wheat). b Gene activity in response to vernalisation. c Gene activity in response to vernalisation and long days, associated with transition to flowering. d Black arrows depict gene action, colour (grey vs. green) illustrates gene expression state (inactive vs. active) and circular arrows represent the feedback loop.
Paper: Phenology and related traits for wheat adaptation. Jessica Hyles, et al. Heredity (Edinb). 2020 Dec;125(6):417-430. PMC7784700, F2
Pathway figure: Phenology and related traits for wheat adaptation
